Non-canonical adenosinergic pathway led by CD38 in human melanoma cells induces suppression of T cell proliferation
A non-canonical adenosinergic pathway led by CD38 in human melanoma cells induces suppression of T cell proliferation. Fabio Morandi, et al. Oncotarget. 2015 Sep 22;6(28):25602-25618. PMC4694853, F8

Positive signaling through mTOR, a downstream effector of AMPK, regulates protein translation and cell proliferation. mTOR activity can be monitored by the phosphorylation status of AMPK, S6K or its downstream substrate rp6S. ADO inhibition of the phosphorylation status of the AMPK/mTOR/S6K/rpS6 components of the signaling cascade may decrease lymphocyte protein synthesis and cell proliferation. Abbreviations: AMPK, AMP-activated protein kinase; S6K, p70 ribosomal S6 kinase 1; elF4B, eukaryotic translation initiation factor; mTOR, mammalian target of rapamycin; Raptor, regulatory-associated protein of mTOR.

Text mining of the figure suggests these Homo sapiens genes: ADO, MTOR, RPS6
Text mining of the figure suggests these Mus musculus genes: Ado, Mtor, Eif4b, Rps6
